A biosynthetic gene cluster
Organism: Amycolatopsis orientalis subsp. vinearia (NCBI taxon 797057)
Biosynthetic class: PKS
Locus: HM055942.1
Annotation: completeness unknown, quality questionable.

Genes, in cluster order
- ADI71432.1 (1104 aa, + strand): putative carbamoyl-phosphate synthase large subunit. predicted role: biosynthetic, additional; domains ATP-grasp
- ADI71433.1 (282 aa, + strand): putative orotidine 5'-phosphate decarboxylase subfamily 2
- ADI71434.1 (105 aa, + strand): putative integration host factor
- ADI71435.1 (217 aa, + strand): putative guanylate kinase
- ADI71436.1 (89 aa, + strand): putative DNA-directed RNA polymerase omega subunit
- ADI71437.1 (406 aa, + strand): putative phosphopantothenoylcysteine synthase/decarboxylase. predicted role: biosynthetic, additional; domains Flavoprotein
- ADI71438.1 (400 aa, + strand): putative methionine adenosyltransferase
- ADI71439.1 (698 aa, + strand): putative primosomal protein N'
- bexR1 (ADI71440.1; 225 aa, + strand): putative transcriptional regulator. predicted role: regulatory
- bexE (ADI71441.1; 487 aa, + strand): putative oxygenase. predicted role: biosynthetic, additional
- bexF (ADI71442.1; 108 aa, + strand): putative cyclase. predicted role: biosynthetic, additional
- bexA (ADI71443.1; 422 aa, + strand): putative ketosynthase alpha subunit. predicted role: biosynthetic; domain order PKS_KS(Iterative-KS)
- bexB (ADI71444.1; 423 aa, + strand): putative ketosynthase beta subunit. predicted role: biosynthetic; domain order PKS_KS(Iterative-KS)
- bexC (ADI71445.1; 86 aa, + strand): putative acyl carrier protein. predicted role: biosynthetic, additional; domain order ACP
- bexD (ADI71446.1; 261 aa, + strand): putative ketoreductase. predicted role: biosynthetic, additional; domain order PKS_KR
- bexL (ADI71447.1; 309 aa, + strand): putative cyclase. predicted role: biosynthetic, additional; domain order Polyketide_cyc2 - Polyketide_cyc2
- bexM (ADI71448.1; 652 aa, + strand): putative oxygenase-reductase. predicted role: biosynthetic, additional; domain order PKS_KR
- bexJ1 (ADI71449.1; 397 aa, + strand): putative transporter. predicted role: transport
- bexN (ADI71450.1; 366 aa, + strand): putative carboxyl transferase. predicted role: biosynthetic, additional
- bexH (ADI71451.1; 305 aa, + strand): putative sugar epimerase/reductase. predicted role: other
- bexI (ADI71452.1; 215 aa, + strand): putative oxygenase
- bexK (ADI71453.1; 406 aa, + strand): putative hydroxylase. predicted role: biosynthetic, additional; domains p450
- bexO (ADI71454.1; 73 aa, + strand): putative ferredoxin. predicted role: other
- bexP (ADI71455.1; 253 aa, + strand): putative methyltransferase. predicted role: biosynthetic, additional
- bexG1 (ADI71456.1; 427 aa, + strand): putative glycosyltransferase. predicted role: biosynthetic, additional; domains MGT
- bexQ (ADI71457.1; 326 aa, + strand): putative sugar 3-ketoreductase. predicted role: biosynthetic, additional
- bexS (ADI71458.1; 327 aa, + strand): putative sugar 4,6-dehydratase. predicted role: biosynthetic, additional; domain order NAD_binding_4
- bexT (ADI71459.1; 437 aa, + strand): putative sugar 3-dehydrase. predicted role: biosynthetic, additional; domains DegT_DnrJ_EryC1
- bexU (ADI71460.1; 295 aa, + strand): putative TDP-glucose synthase. predicted role: biosynthetic, additional; domains NTP_transf_3
- bexV (ADI71461.1; 439 aa, + strand): putative sugar 2,3-dehydratase
- bexR2 (ADI71462.1; 214 aa, - strand): putative transcriptional regulator. predicted role: regulatory
- bexW (ADI71463.1; 203 aa, + strand): putative reductase
- bexJ2 (ADI71464.1; 482 aa, + strand): putative transporter. predicted role: transport
- bexX (ADI71465.1; 256 aa, + strand): putative thiosugar synthase
- bexY (ADI71466.1; 405 aa, + strand): putative transporter
- bexG2 (ADI71467.1; 462 aa, + strand): putative glycosyltransferase
- ADI71468.1 (584 aa, - strand): putative secreted protein
- ADI71469.1 (271 aa, - strand): putative lysozyme M1 precursor
- ADI71470.1 (599 aa, + strand): putative gamma-glutamyltranspeptidase. predicted role: biosynthetic, additional
- ADI71471.1 (308 aa, + strand): putative methionyl-tRNA formyltransferase. predicted role: biosynthetic, additional
- ADI71472.1 (474 aa, + strand): putative tRNA/rRNA cytosine-C5-methylase
- ADI71473.1 (165 aa, + strand): putative flavoprotein. predicted role: biosynthetic, additional; domains Flavoprotein

References: PMID 20443562, doi:10.1039/np9920900103

This cluster makes BE-7585A (MIBiG BGC0000203).

Compounds
- BE-7585A: C37H46O20S, 842.2303 Da; SMILES C[C@H]1[C@H](CC[C@@H](O1)OC23C(=O)C(C(CC2(C(=CC4=C3C(=O)C5=C(C4=O)C(=CC=C5)O)S[C@@H]6[C@H]([C@@H]([C@H](O[C@@H]6O[C@@H]7[C@@H]([C@H]([C@@H]([C@H](O7)CO)O)O)O)CO)O)O)O)(C)O)O)O; bioactivity: cytostatic; database ids pubchem:102267155